Pathway figure: Functions of EVs among various cells in the TME
Paper: Novel insights into extracellular vesicles: An update on biomolecules, immunomodulation and clinical strategies in skin melanoma. Junshu Li, et al. Clin Transl Med. 2026 Apr;16(4). PMC13087540, F3
Possible Homo sapiens genes, matched automatically to the figure's text: CXCL1, CD9, STAT3, ICAM1, RAB27A, CDH1, MIR100HG, CD4, NGFR, CD36, CD63, MIR1246, CXCR2, ARG1, CXCR4, CD80

Caption: The functions of EVs among various cells in the TME. The complex communication network formed by EVs and various components in the TME is present in melanoma. In terms of immune regulation, melanoma‐derived EVs activate astrocytes by delivering miR‐146a‐5p to promote brain metastasis. EVs derived from CD4+ T cells can activate CD8+ T cells, while EVs from tumour‐associated macrophages inhibit their infiltration. For stromal cells, melanoma‐derived EVs induce fibroblasts to CAFs transformation and promote angiogenesis by delivering miR‐92b‐3p and HSP90 complexes, but CAFs‐derived CD9+ EVs can inhibit tumour growth. When affecting the vascular system, EVs rich in miR‐1246 promote endothelial migration and lung metastasis by activating STAT3 signals, while NGFR/p75NTR+ EVs promote lymphangiogenesis by activating the NF‐κB/ERK pathway. In addition, EVs also amplify MDSCs through specific miRNAs and polarize N2‐type neutrophils through the CXCR2/PI3K/Akt pathway to shape an immunosuppressive environment, while EVs derived from NK cells exert anti‐tumour effects. The synergistic effect of multiple cell types in the TME regulates tumour progression, metastasis and immune escape
